Organism: Homo sapiens

Regulation collected from pathway and interaction resources:
- Signalling regulators without a cited paper, each activates [this gene product]: HGF [Wang]
- Transcription factors without a cited paper, each regulates transcription of [this gene product]: EGR2 [JASPAR, RegNetwork, TRED, DoRothEA confidence C]
- Binding partners, no direction known: HGFAC [DIP, HINT, HPRD, IntAct, Lit-BM-17, SPIKE; PMID 20004165, 15713485, 33961781, 11013244, 16713569]; TENT5A [HPRD, SPIKE; PMID 15231748, 16713569]; UBQLN4 [HPRD, SPIKE; PMID 16713569]

Intercellular roles and location: cell surface, extracellular, intracellular, plasma membrane, plasma membrane transmembrane, secreted, transmembrane, transmembrane predicted

Target: SPINT1
Identifier: O43278
Protein name: Kunitz-type protease inhibitor 1